EC 4.2.3.49: (3R,6E)-nerolidol synthase (BRENDA)
Reaction: (2E,6E)-farnesyl diphosphate + H2O = (3R,6E)-nerolidol + diphosphate
Class: Lyases > Carbon-oxygen lyases > Acting on phosphates
Synonyms: terpene synthase 1, TPS1, TPS4
KEGG pathways: Sesquiterpenoid and triterpenoid biosynthesis
MetaCyc pathways: (3E)-4,8-dimethylnona-1,3,7-triene biosynthesis I; (E,E)-4,8,12-trimethyltrideca-1,3,7,11-tetraene biosynthesis

Protein:
- Populus trichocarpa [Danner 2011]
- cultivar Long-Men Xiang; Camellia sinensis [Liu 2018]
- A0A1S5TFB0; Tripterygium wilfordii [Su 2017]
- TPS1 (Q84ZW8) (cultivar B73 and Delprim); Zea mays [Schnee 2002]

Natural substrates and products:
- (2E,6E)-farnesyl diphosphate + H2O -> (3R,6E)-nerolidol + diphosphate; Camellia sinensis, Tripterygium wilfordii [Liu 2018, Su 2017]
- (2E,6E)-farnesyl diphosphate + H2O -> (3R,6E)-nerolidol + diphosphate (herbivore-induced production of (3R,6E)-nerolidol, an intermediate in the formation of 4,8-dimethyl-1,3(E),7-nonatriene); Zea mays [Schnee 2002]

Substrates and products:
- Populus trichocarpa TPS3 additionally accepts geranyl diphosphate to produce (3R)-linalool. No substrate: geranylgeranyl diphosphate; Populus trichocarpa [Danner 2011]
- (2E,6E)-farnesyl diphosphate + H2O -> (3R,6E)-nerolidol + diphosphate (in the presence of geranyl diphosphate the enzyme catalyzes the formation of (3R)-linalool and geraniol); Zea mays [Schnee 2002]
- (2E,6E)-farnesyl diphosphate + H2O -> (3R,6E)-nerolidol + diphosphate (product: main product, plus trace amounts of (3S)-enantiomer); Populus trichocarpa [Danner 2011]
- geranylgeranyl diphosphate -> (E,E)-geranyllinalool + diphosphate; Tripterygium wilfordii [Su 2017]

Metals and ions:
- Mg2+ (divalent metal ion cofactor is required for enzyme activity, KM-value for Mg2+: 0.47 mM. Mg2+ and Mn2+ give substantial activity, with Mg2+ at 5 mM giving the highest activity); Zea mays [Schnee 2002]
- Mg2+ (divalent metal ion cofactor is required for enzyme activity, KM-value for Mn2+: 0.026 mM. Mg2+ and Mn2+ give substantial activity, with Mg2+ at 5 mM giving the highest activity); Zea mays [Schnee 2002]
- Mg2+ (highest activity at 10 mM Mg2+); Tripterygium wilfordii [Su 2017]

KM:
- 0.001 mM for (2E,6E)-farnesyl diphosphate (30°C); Zea mays [Schnee 2002]
- 0.0127 mM for (2E,6E)-farnesyl diphosphate (at pH 7.5 and 30°C); Tripterygium wilfordii [Su 2017]

kcat:
- 0.371 s-1 for (2E,6E)-farnesyl diphosphate (at pH 7.5 and 30°C); Tripterygium wilfordii [Su 2017]

kcat/KM:
- 29 mM-1 s-1 for (2E,6E)-farnesyl diphosphate (at pH 7.5 and 30°C); Tripterygium wilfordii [Su 2017]

Expression:
- enzyme expression is not affected by methyl jasmonate; Camellia sinensis [Liu 2018]
- up-regulated (enzyme expression increases by several fold in the suspension cells treated with alamethicin); Tripterygium wilfordii [Su 2017]
- up-regulated (induced by Lymantria dispar feeding); Populus trichocarpa [Danner 2011]
- up-regulated (transcripts are detected in the leaf and sheath tissue of 2-week-old uninjured maize plants, but none is found in the roots. After 16 h of herbivory by Egyptian cotton leafworm larvae, transcript levels in the leaves of maize cv B73 are induced about 8-fold. The tps1 transcript levels in the maize cv Delprim are high even in uninjured plants and are only marginally elevated by herbivory. In older plants (3 months), moderate levels of transcript are present in leaves of both herbivore-treated and untreated plants of both cultivars); Zea mays [Schnee 2002]

Localisation:
- cytosol; Populus trichocarpa, Camellia sinensis [Danner 2011, Liu 2018]

Source tissue:
- leaf; Camellia sinensis [Liu 2018]
- leaf (transcripts are detected in the leaf and sheath tissue of 2-week-old uninjured maize plants, but none is found in the roots. After 16 h of herbivory by Egyptian cotton leafworm larvae, transcript levels in the leaves of maize cv B73 are induced about 8-fold. The tps1 transcript levels in the maize cv Delprim are high even in uninjured plants and are only marginally elevated by herbivory. In older plants (3 months), moderate levels of transcript are present in leaves of both herbivore-treated and untreated plants of both cultivars. 16 hours after the initiation of herbivore damage, there is a significant elevation in transcript level); Zea mays [Schnee 2002]
- leaf (volatile compounds induced by Lymantria dipar feeding); Populus trichocarpa [Danner 2011]

Subunits:
- x * 63020, calculated from amino acid sequence; Tripterygium wilfordii [Su 2017]
- dimer (2 * 67400, calculated from sequence); Zea mays [Schnee 2002]
- monomer (1 * 67400, calculated from sequence); Zea mays [Schnee 2002]

Molecular weight:
- 140000 Da (dimer, recombinant enzyme, gel filtration); Zea mays [Schnee 2002]
- 67400 Da (1 * 67400, calculated from sequence); Zea mays [Schnee 2002]
- 67400 Da (2 * 67400, calculated from sequence); Zea mays [Schnee 2002]
- 71000 Da (monomer, gel filtration); Zea mays [Schnee 2002]

pH optimum:
- 7; Zea mays [Schnee 2002]

pH range:
- 6-7.7 (half-maximal activity at pH 6.0 and pH 7.7); Zea mays [Schnee 2002]

Temperature optimum:
- 30-37 °C; Zea mays [Schnee 2002]

pI:
- 5.3 (calculated from amino acid sequence); Tripterygium wilfordii [Su 2017]

Storage:
- -80°C, stable for at least 1 week; Zea mays [Schnee 2002]

Cloning:
- expressed in Escherichia coli BL21(DE3) cells and Nicotiana tabacum; Camellia sinensis [Liu 2018]
- expressed in Escherichia coli Transetta (DE3) cells; Tripterygium wilfordii [Su 2017]
- expression in Escherichia coli; Populus trichocarpa [Danner 2011]
- overexpression in Escherichia coli; Zea mays [Schnee 2002]

Purification:
- amylose resin column chromatography; Tripterygium wilfordii [Su 2017]

Names used:
- LIS/NES-2; Camellia sinensis [Liu 2018]
- NES; Tripterygium wilfordii [Su 2017]
- terpene synthase 1; Zea mays [Schnee 2002]
- TPS1; Zea mays [Schnee 2002]
- TPS4; Populus trichocarpa [Danner 2011]

References:
[Schnee 2002] Schnee, C.; Köllner, T.G.; Gershenzon, J.; Degenhardt, J. The maize gene terpene synthase 1 encodes a sesquiterpene synthase catalyzing the formation of (E)-beta-farnesene, (E)-nerolidol, and (E,E)-farnesol after herbivore damage (2002), Plant Physiol., 130, 2049-2060.
[Danner 2011] Danner, H.; Boeckler, G.; Irmisch, S.; Yuan, J.; Chen, F.; Gershenzon, J.; Unsicker, S.; K๖llner, T. Four terpene synthases produce major compounds of the gypsy moth feeding-induced volatile blend of Populus trichocarpa (2011), Phytochemistry, 72, 897-908.
[Liu 2018] Liu, G.F.; Liu, J.J.; He, Z.R.; Wang, F.M.; Yang, H.; Yan, Y.F.; Gao, M.J.; Gruber, M.Y.; Wan, X.C.; Wei, S. Implementation of CsLIS/NES in linalool biosynthesis involves transcript splicing regulation in Camellia sinensis (2018), Plant Cell Environ., 41, 176-186 .
[Su 2017] Su, P.; Hu, T.; Liu, Y.; Tong, Y.; Guan, H.; Zhang, Y.; Zhou, J.; Huang, L.; Gao, W. Functional characterization of NES and GES responsible for the biosynthesis of (E)-nerolidol and (E,E)-geranyllinalool in Tripterygium wilfordii (2017), Sci. Rep., 7, 40851 .